Equation: leukotriene C4 + H2O = leukotriene D4 + L-glutamate
Left side:
- leukotriene C4 [leukotriene C4(2−)]: CHEBI:57973; formula C30H45N3O9S, charge -2; SMILES CCCCC/C=C\C/C=C\C=C\C=C\[C@@H](SC[C@H](NC(=O)CC[C@H]([NH3+])C(=O)[O-])C(=O)NCC(=O)[O-])[C@@H](O)CCCC(=O)[O-]
- H2O [water]: CHEBI:15377; formula H2O, charge 0; SMILES O
Right side:
- leukotriene D4 [leukotriene D4(1−)]: CHEBI:63166; formula C25H39N2O6S, charge -1; SMILES CCCCC/C=C\C/C=C\C=C\C=C\[C@@H](SC[C@H]([NH3+])C(=O)NCC(=O)[O-])[C@@H](O)CCCC(=O)[O-]
- L-glutamate [L-glutamate(1−)]: CHEBI:29985; formula C5H8NO4, charge -1; SMILES [NH3+][C@@H](CCC(=O)[O-])C(=O)[O-]
Reaction SMILES (left to right): CCCCC/C=C\C/C=C\C=C\C=C\[C@@H](SC[C@H](NC(=O)CC[C@H]([NH3+])C(=O)[O-])C(=O)NCC(=O)[O-])[C@@H](O)CCCC(=O)[O-].[H]O[H]>>CCCCC/C=C\C/C=C\C=C\C=C\[C@@H](SC[C@H]([NH3+])C(=O)NCC(=O)[O-])[C@@H](O)CCCC(=O)[O-].[NH3+][C@@H](CCC(=O)[O-])C(=O)[O-]
Status: approved, chemically balanced.
Specific form of: an S-substituted glutathione + H2O = an S-substituted L-cysteinylglycine + L-glutamate (RHEA:59468)

Enzymes curated in Swiss-Prot (9 proteins, 6 organisms):
- Homo sapiens (Human): GGT1 (P19440; physiological direction left-to-right; experimental; PMID:21447318); GGT5 (P36269; physiological direction left-to-right; experimental; PMID:21447318)
- Mus musculus (Mouse): Ggt1 (Q60928; physiological direction left-to-right; by similarity); Ggt5 (Q9Z2A9; physiological direction left-to-right; experimental; PMID:11463821, PMID:12163373, PMID:9774450)
- Rattus norvegicus (Rat): Ggt1 (P07314; physiological direction left-to-right; experimental; PMID:6122208); Ggt5 (Q9QWE9; physiological direction left-to-right; by similarity)
- Penicillium shearii (Eupenicillium shearii): kpbP (P9WEC7; by similarity)
- Sus scrofa (Pig): GGT1 (P20735; physiological direction left-to-right; by similarity)
- Trichophyton mentagrophytes (strain ATCC MYA-4681 / CBS 112371) (Arthroderma benhamiae): ARB_02921 (D4B387; by similarity)

Literature: PMID:11463821, PMID:21447318, PMID:12163373, PMID:9139674

Enzyme classification: EC 3.4.19.14, leukotriene-C4 hydrolase
Gene Ontology function: GO:0002951 leukotriene-C(4) hydrolase activity
Cross-references: Reactome R-HSA-266046.6; MetaCyc RXN-12825; KEGG R09875
Rhea entry RHEA:31563.
